Left side:
- 1-hexadecanoyl-sn-glycero-3-phosphoethanolamine [1-hexadecanoyl-sn-glycero-3-phosphoethanolamine zwitterion]: CHEBI:73004; formula C21H44NO7P, charge 0; SMILES CCCCCCCCCCCCCCCC(=O)OC[C@@H](O)COP(=O)([O-])OCC[NH3+]
- H2O [water]: CHEBI:15377; formula H2O, charge 0; SMILES O
Right side:
- 1-hexadecanoyl-sn-glycero-3-phosphate [1-palmitoyl-sn-glycerol 3-phosphate(2−)]: CHEBI:57518; formula C19H37O7P, charge -2; SMILES CCCCCCCCCCCCCCCC(=O)OC[C@@H](O)COP(=O)([O-])[O-]
- ethanolamine [ethanolaminium(1+)]: CHEBI:57603; formula C2H8NO, charge 1; SMILES [NH3+]CCO
- H(+) [hydron]: CHEBI:15378; formula H, charge 1; SMILES [H+]
Reaction SMILES (left to right): CCCCCCCCCCCCCCCC(=O)OC[C@@H](O)COP(=O)([O-])OCC[NH3+].[H]O[H]>>CCCCCCCCCCCCCCCC(=O)OC[C@@H](O)COP(=O)([O-])[O-].[NH3+]CCO.[H+]
Status: approved, chemically balanced.

Enzymes curated in Swiss-Prot (3 proteins, 3 organisms):
- Mus musculus (Mouse): Gdpd1, Lysophospholipase D GDPD1 (Q9CRY7; physiological direction left-to-right; experimental; PMID:25596343)
- Homo sapiens (Human): GDPD1, Lysophospholipase D GDPD1 (Q8N9F7; physiological direction left-to-right; by similarity)
- Rattus norvegicus (Rat): Gdpd1, Lysophospholipase D GDPD1 (Q0VGK4; physiological direction left-to-right; by similarity)

Literature: PMID:25596343

These participants make up RHEA:53172: 1-hexadecanoyl-sn-glycero-3-phosphoethanolamine + H2O = 1-hexadecanoyl-sn-glycero-3-phosphate + ethanolamine + H(+)
Specific form of: a 1-acyl-sn-glycero-3-phosphoethanolamine + H2O = a 1-acyl-sn-glycero-3-phosphate + ethanolamine + H(+) (RHEA:39003)
